Pathway figure: Of ticks, mice and men: understanding the dual-host lifestyle of Lyme disease spirochaetes
Paper: Of ticks, mice and men: understanding the dual-host lifestyle of Lyme disease spirochaetes. Justin D. Radolf, et al. Nat Rev Microbiol. ;10(2):87-99. PMC3313462, Figure 5
Candidate Homo sapiens genes, from OCR of the figure and alias matching: TLR4, TLR2, TLR8, TLR3, TLR1, TLR9, TLR7, TLR5, TLR10, TLR6

Caption: The tick creates a feeding pit with its mouthparts, using its hypostome (a barbed protuberance) as an anchor to the skin of its host. Initial salivary secretions form a cement cone around the hypostome that further anchors the tick during feeding. Subsequently, the tick produces copious amounts of saliva containing a plethora of bioactive agents that Borrelia burgdorferi exploits to help establish infection. The diagram shows just a few of these bioactive agents, including SALP15 (which binds to the spirochaetes and inhibits killing of the bacteria and T cell priming) and sialostatin L (which blocks neutrophil chemotaxis),. A group of borrelial surface lipoproteins, collectively referred to as BbCRASPs (complement regulator-acquiring surface proteins), bind complement factor H, preventing activation of the alternative complement pathway –. B. burgdorferi cells are recognized by innate immune effector cells such as dendritic cells (DCs), neutrophils and macrophages, initially via surface-exposed pattern recognition receptors; activation of these cells increases following internalization and degradation of spirochetes within phagolysosomes. DCs that have taken up spirochetes migrate to the lymph nodes, where they present processed borrelial antigens to T cells and B cells. Sensitized T cells enter the circulation and are recruited to the site of infection. Plasma cells secrete specific antibodies that can kill B. burgdorferi via complement-dependent and –independent pathways. Production of pro-inflammatory cytokines by activated macrophages results in the recruitment of additional neutrophils, T cells, macrophages and DCs to the bite site, and eventually the development of erythema migrans. OspC, outer surface lipoprotein C; TLR, Toll-like receptor. .
